A lipid-related gene of Arabidopsis thaliana (LIPID MAPS Proteome Database).

EC Number: 3.1.1.-
Summary: Contains lipase signature motif and GDSL domain.
Similarity: Belongs to the 'GDSL' lipolytic enzyme family. {ECO:0000305}.
Subcellular Location: Secreted {ECO:0000250}.
BioCyc pathways: triacylglycerol degradation
GO function: lipase activity (ISS)
GO process: lipid catabolic process (IEA)
GO component: extracellular region (IEA)
Domains: Lipase, GDSL

Name of this entry: GLIP5, GDSL esterase/lipase 5 (Arabidopsis thaliana).